Goffin2010_L_plantarum_Metabolism (BioModels MODEL1011090000): Tyrosine  Tryptophan  and Phenylalanine Metabolism
Organism: Lactiplantibacillus plantarum
2 reactions and 6 genes.

- 3 Dehydroquinate <=> 3 Dehydroshikimate + H2O in the cytosol. 3 dehydroquinate dehydratase (EC 4.2.1.10), encoded by lp_2798 or lp_3493.
- 3 Dehydroshikimate + H + Nicotinamide adenine dinucleotide phosphate reduced <=> NADP+ + Shikimate in the cytosol. shikimate dehdrogenase (EC 1.1.1.25), encoded by lp_1084 or lp_3498 or lp_3499 or lp_3494.

Genes: lp_2798, lp_3493, lp_1084, lp_3498, lp_3499, lp_3494